Curated chemical-gene interactions, Comparative Toxicogenomics Database
Organism: Homo sapiens

The compound results in decreased activity of protein:
- CYP2C19 (PMID 25686904)

Interactions in context:
- the compound inhibits the reaction [1-Methyl-4-phenylpyridinium results in increased activity of CASP3 protein] (PMID 35810264)
- 2-(4-morpholinyl)-8-phenyl-4H-1-benzopyran-4-one inhibits the reaction [the compound inhibits the reaction [1-Methyl-4-phenylpyridinium results in decreased activity of SOD1 protein]] (PMID 35810264)
- the compound inhibits the reaction [1-Methyl-4-phenylpyridinium results in decreased activity of SOD1 protein] (PMID 35810264)

Effects on cell and tissue processes:
- 2-(4-morpholinyl)-8-phenyl-4H-1-benzopyran-4-one inhibits the reaction [the compound inhibits the reaction [1-Methyl-4-phenylpyridinium results in decreased 1-phosphatidylinositol-3-kinase activity]], in Bone Marrow, Cell Line, Tumor (PMID 35810264)
- the compound inhibits the reaction [1-Methyl-4-phenylpyridinium results in decreased 1-phosphatidylinositol-3-kinase activity], in Bone Marrow, Cell Line, Tumor (PMID 35810264)
- the compound inhibits the reaction [[1-Methyl-4-phenylpyridinium results in increased positive regulation of reactive oxygen species biosynthetic process] which results in increased negative regulation of apoptotic process], in Bone Marrow, Cell Line, Tumor (PMID 35810264)
- the compound inhibits the reaction [1-Methyl-4-phenylpyridinium results in increased negative regulation of protein kinase B signaling], in Bone Marrow, Cell Line, Tumor (PMID 35810264)
- the compound inhibits the reaction [1-Methyl-4-phenylpyridinium results in increased positive regulation of apoptotic process], in Brain, Neurons (PMID 35810264)
- the compound inhibits the reaction [1-Methyl-4-phenylpyridinium results in increased positive regulation of apoptotic process], in Bone Marrow, Cell Line, Tumor (PMID 35810264)
- 2-(4-morpholinyl)-8-phenyl-4H-1-benzopyran-4-one inhibits the reaction [the compound inhibits the reaction [1-Methyl-4-phenylpyridinium results in increased positive regulation of reactive oxygen species biosynthetic process]], in Bone Marrow, Cell Line, Tumor (PMID 35810264)
- the compound inhibits the reaction [1-Methyl-4-phenylpyridinium results in increased positive regulation of reactive oxygen species biosynthetic process], in Bone Marrow, Cell Line, Tumor (PMID 35810264)

Compound: miltirone (MeSH C068880)
